Organism: Homo sapiens

Components:
MTX2 (Metaxin-2, UniProt O75431)
MTX1 (Metaxin-1, UniProt Q13505)
SAMM50 (Sorting and assembly machinery component 50 homolog, UniProt Q9Y512)

Reactome: R-HSA-1252247
Evidence: physical interaction evidence used in manual assertion (ECO:0000353); intact:EBI-7415260
References: PMID 31387448

Complex: SAM mitochondrial sorting and assembly machinery complex
Complex Portal accession: CPX-6133
Also called: SAMM50 complex; TOB complex; Mitochondrial outer membrane import complex

Mediates insertion of beta-barrel proteins into the mitochondrial outer membrane. These are synthesized on cytosolic ribosomes and recognized initially by the import receptors of the translocase of the mitochondrial outer membrane (TOM40 complex CPX-6121). They are then translocated across the outer membrane via the general-import pore of the TOM40 complex and relayed to the SAM complex.

Gene Ontology: SAM complex (GO:0001401); protein insertion into mitochondrial outer membrane (GO:0045040); mitochondrial outer membrane (GO:0005741)